Pathway figure: Anabolic Androgenic Steroids in Discrete Areas of the Central Nervous System
Paper: The Role of Anabolic Androgenic Steroids in Disruption of the Physiological Function in Discrete Areas of the Central Nervous System. Giuseppe Bertozzi, et al. Mol Neurobiol. 2018;55(7):5548-5556. PMC5994209, F1
Candidate Homo sapiens genes, from OCR of the figure and alias matching: DSG4, AVP, IFNAR1, NLRP3, CEACAM5, CEACAM3, PSG2, CRH, C1QL1, GRIN1, GRIN2A, GRIN2B, GRIN2C, GRIN2D, GRIN3A, GRIN3B, FGD1

Caption: Cerebral structure involved in AAS-induced damage and their connections. The pathway thought to determine AAS-induced behavioral disorders concerned the amygdalo-fugal signaling, which connects the central amygdala (CeA) to bed nucleus of the stria terminalis (BnST) involves supraoptic neurons (nSO) and affects latero-anterior hypothalamus (LAH)
